Reaction: flavanone lyase (decyclizing)
KEGG reaction R02898

Equation
Flavanone <=> 2'-Hydroxychalcone

Compounds
Flavanone (C00766, C15H12O2)
2'-Hydroxychalcone (C09321, C15H12O2)

Substrate-product pairs
Flavanone / 2'-Hydroxychalcone (RC00718)

Enzymes
chalcone isomerase (EC 5.5.1.6)

Comment
general reaction (see R02446, R06556, R07990 and R07995)
